# 4-Methylmuconolactone
KEGG compound C04559
Also called: 4-Carboxymethyl-4-methylbut-2-en-1,4-olide

Properties
- Formula: C7H8O4
- Exact mass: 156.0423
- Mol weight: 156.14

Reactions
- 4-Methylmuconolactone <=> 3-Methylmuconolactone (R04510, EC 5.4.99.14)
- 4-Methylmuconolactone <=> 3-Methyl-cis,cis-hexadienedioate (R05300, EC 5.5.1.1)

Pathways
- Toluene degradation (map00623)
- Microbial metabolism in diverse environments (map01120)

Cross-references
- PubChem: 7163
- NIKKAJI: J1.004.626B
